RHEA:18549: glycogen(starch) synthase

Enzyme classification: EC 2.4.1.11, glycogen(starch) synthase
Equation: [(1->4)-alpha-D-glucosyl](n) + UDP-alpha-D-glucose = [(1->4)-alpha-D-glucosyl](n+1) + UDP + H(+)
Left side:
- [(1->4)-alpha-D-glucosyl](n): POLYMER:9584; formula H2O(C6H10O5)n, charge (0)(0)n; polymer of CHEBI:15444
- UDP-alpha-D-glucose [UDP-α-D-glucose(2−)]: CHEBI:58885; formula C15H22N2O17P2, charge -2; SMILES O=c1ccn([C@@H]2O[C@H](COP(=O)([O-])OP(=O)([O-])O[C@H]3O[C@H](CO)[C@@H](O)[C@H](O)[C@H]3O)[C@@H](O)[C@H]2O)c(=O)[nH]1
Right side:
- [(1->4)-alpha-D-glucosyl](n+1): POLYMER:9587; formula H2O(C6H10O5)n+1, charge (0)(0)n+1; polymer of CHEBI:15444
- UDP [UDP(3−)]: CHEBI:58223; formula C9H11N2O12P2, charge -3; SMILES O=c1ccn([C@@H]2O[C@H](COP(=O)([O-])OP(=O)([O-])[O-])[C@@H](O)[C@H]2O)c(=O)[nH]1
- H(+) [hydron]: CHEBI:15378; formula H, charge 1; SMILES [H+]
Status: approved, chemically balanced.
Gene Ontology function: GO:0004373 alpha-1,4-glucan glucosyltransferase (UDP-glucose donor) activity
Cross-references: MetaCyc RXN-7668; KEGG R00292; KEGG R06051

Enzymes curated in Swiss-Prot (20 proteins, 16 organisms):
- Caenorhabditis elegans: gsy-1, Glycogen [starch] synthase (Q9U2D9; physiological direction left-to-right; experimental; PMID:24982189)
- Dictyostelium discoideum (Social amoeba): glcS, Glycogen [starch] synthase (Q55GH4; physiological direction left-to-right; experimental; PMID:9023987)
- Homo sapiens (Human): GYS1, Glycogen [starch] synthase, muscle (P13807; physiological direction left-to-right; experimental; PMID:35835870); GYS2, Glycogen [starch] synthase, liver (P54840; physiological direction left-to-right; experimental; PMID:1731614, PMID:9691087)
- Mus musculus (Mouse): Gys2, Glycogen [starch] synthase, liver (Q8VCB3; physiological direction left-to-right; experimental; PMID:24982189); Gys1, Glycogen [starch] synthase, muscle (Q9Z1E4; physiological direction left-to-right; by similarity)
- Mycobacterium tuberculosis (strain ATCC 25618 / H37Rv): Rv3032, Glycogen synthase (P9WMY9; experimental; PMID:17640872)
- Oryctolagus cuniculus (Rabbit): GYS1, Glycogen [starch] synthase, muscle (P13834; physiological direction left-to-right; experimental; PMID:14593110, PMID:16275910)
- Rattus norvegicus (Rat): Gys1, Glycogen [starch] synthase, muscle (A2RRU1; physiological direction left-to-right; by similarity); Gys2, Glycogen [starch] synthase, liver (P17625; physiological direction left-to-right; experimental; PMID:1731614)
- Saccharomyces cerevisiae (strain ATCC 204508 / S288c) (Baker's yeast): GSY1, Glycogen [starch] synthase isoform 1 (P23337; physiological direction left-to-right; experimental; PMID:2123485); GSY2, Glycogen [starch] synthase isoform 2 (P27472; physiological direction left-to-right; experimental; PMID:15680913)
- Trichomonas vaginalis (strain ATCC PRA-98 / G3): TVAG_258220, Glycogen [starch] synthase (A2E926; experimental; PMID:28465215)
- Bos taurus (Bovine): GYS1, Glycogen [starch] synthase, muscle (A7MB78; physiological direction left-to-right; by similarity)
- Cryptococcus neoformans (strain H99 / ATCC 208821 / CBS 10515 / FGSC 9487) (Cryptococcus neoformans var. grubii serotype A): GSY1, Glycogen [starch] synthase (J9VTK7; physiological direction left-to-right; by similarity)
- Drosophila melanogaster (Fruit fly): Glys, Glycogen [starch] synthase (Q9VFC8; physiological direction left-to-right; by similarity)
- Macaca mulatta (Rhesus macaque): GYS1, Glycogen [starch] synthase, muscle (Q8MJ26; physiological direction left-to-right; by similarity)
- Mycobacterium tuberculosis (strain CDC 1551 / Oshkosh): MT3116, Glycogen synthase (P9WMY8)
- Neurospora crassa (strain ATCC 24698 / 74-OR23-1A / CBS 708.71 / DSM 1257 / FGSC 987): gsy-1, Glycogen [starch] synthase (O93869; physiological direction left-to-right; by similarity)
- Pongo abelii (Sumatran orangutan) (Pongo pygmaeus abelii): GYS1, Glycogen [starch] synthase, muscle (Q5R9H0; physiological direction left-to-right; by similarity)

Literature: PMID:14415527, PMID:2970965, PMID:13687710
